Organism: Homo sapiens
Source: DisGeNet, disease

Members (3):
1. FAS, IFNA2, PTPN22

Category: Uveomeningoencephalitic Syndrome